YBL100C (SGD:S000000196)
Organism: Saccharomyces cerevisiae S288C
Type: Gene Ontology causal activity model

Annotated activities:
- YBL100C has no recorded biological process [no data found: GO_REF:0000015]
- YBL100C has no recorded molecular function [no data found: GO_REF:0000015]
Other statements:
- YBL100C (located in endoplasmic reticulum membrane) [direct assay: PMID 12514182]